Pentose phosphate pathway in Bdellovibrio bacteriovorus (strain ATCC 15356 / DSM 50701 / NCIMB 9529 / HD100)

Class: Carbohydrate degradation

Sub-pathway: D-glyceraldehyde 3-phosphate and beta-D-fructose 6-phosphate from D-ribose 5-phosphate and D-xylulose 5-phosphate (non-oxidative stage)
Step 2 of 3: Transaldolase, gene tal (Bd0049), UniProt Q6MRM6, EC 2.2.1.2
  D-sedoheptulose 7-phosphate + D-glyceraldehyde 3-phosphate = D-erythrose 4-phosphate + beta-D-fructose 6-phosphate [RHEA:17053]
  Location: Cytoplasm
  Evidence for the pathway: by sequence model
